neryl diphosphate + H2O = 1,8-cineole + diphosphate
Rhea reaction RHEA:56632

Left side:
- neryl diphosphate [neryl diphosphate(3−)]: CHEBI:57665; formula C10H17O7P2, charge -3; SMILES CC(C)=CCC/C(C)=C\COP(=O)([O-])OP(=O)([O-])[O-]
- H2O [water]: CHEBI:15377; formula H2O, charge 0; SMILES O
Right side:
- 1,8-cineole: CHEBI:27961; formula C10H18O, charge 0; SMILES CC1(C)O[C@]2(C)CC[C@H]1CC2
- diphosphate [diphosphate(3−)]: CHEBI:33019; formula HO7P2, charge -3; SMILES O=P([O-])([O-])OP(=O)([O-])O
Reaction SMILES (left to right): CC(C)=CCC/C(C)=C\COP(=O)([O-])OP(=O)([O-])[O-].[H]O[H]>>CC1(C)O[C@]2(C)CC[C@H]1CC2.O=P([O-])([O-])OP(=O)([O-])O
Status: approved, chemically balanced.

Enzymes curated in Swiss-Prot (1 proteins, 1 organisms):
- Streptomyces clavuligerus: cnsA, 1,8-cineole synthase (B5GMG2; experimental; PMID:28966840)

Literature: PMID:28966840
